Relations of Homo sapiens NCBP2AS2 in Comparative Toxicogenomics Database, through Pathway Commons

NCBP2AS2 is affected by N,N-diethyl-m-toluamide [PMID 28991164]; aristolochic acid A [PMID 33212167]; fipronil [PMID 28991164]; ketoconazole [PMID 36621641]; mono(2-ethylhexyl) phthalate [PMID 29385630]; resorcinol [PMID 22623647]; valproic acid [PMID 37505509].